Organism: Pseudomonas aeruginosa PAO1
Location: Cytoplasmic
General function: RNA metabolic process, pseudouridine synthesis, RNA modification
Specific function: RNA binding, pseudouridine synthase activity

Reactions:
23S-rRNA-uridine955-2504-2580 => 23S-rRNA-pseudouridine955-2504-2580

Gene Ontology:
Function: RNA binding; pseudouridine synthase activity
Process: RNA metabolic process; pseudouridine synthesis; RNA modification

Protein: ribosomal large subunit pseudouridine synthase C (rluC, PA2975); also called yceC